# S-sulfo-L-cysteine synthase (O-acetyl-L-serine-dependent)
KEGG ortholog K22846
Symbol: CS26
EC: 2.5.1.144

Reactions catalysed:
- O-Acetyl-L-serine + Thiosulfate <=> S-Sulfo-L-cysteine + Acetate (R03132)

Pathways:
- Cysteine and methionine metabolism (map00270)
- Metabolic pathways (map01100)
- Biosynthesis of amino acids (map01230)

Functional classification:
- Enzymes > 2. Transferases > 2.5  Transferring alkyl or aryl groups, other than methyl groups > 2.5.1  Transferring alkyl or aryl groups, other than methyl groups (only sub-subclass identified to date) > 2.5.1.144  S-sulfo-L-cysteine synthase (O-acetyl-L-serine-dependent)

Genes in model organisms:
- Arabidopsis thaliana (thale cress): CS26
- Oryza sativa japonica (Japanese rice): 4327479

References:
- Bermudez MA et al. Arabidopsis S-sulfocysteine synthase activity is essential for chloroplast function and long-day light-dependent redox control. Plant Cell 22:403-16 (2010) doi:10.1105/tpc.109.071985
